Ortholog: pseudo-response regulator 5
KEGG ortholog K12130
Symbol: PRR5

Pathways:
* Circadian rhythm - plant (map04712)

Genes in model organisms:
* Arabidopsis thaliana (thale cress): PRR5
* Oryza sativa japonica (Japanese rice): OsJ_30112, 4349831

References:
* Matsushika A et al. Circadian waves of expression of the APRR1/TOC1 family of pseudo-response regulators in Arabidopsis thaliana: insight into the plant circadian clock. Plant Cell Physiol 41:1002-12 (2000) doi:10.1093/pcp/pcd043
* Rawat R et al. REVEILLE8 and PSEUDO-REPONSE REGULATOR5 form a negative feedback loop within the Arabidopsis circadian clock. PLoS Genet 7:e1001350 (2011) doi:10.1371/journal.pgen.1001350
